EC 2.1.1.34: tRNA (guanosine18-2'-O)-methyltransferase (BRENDA) (part 2 of 2)

Ochi, A.; Makabe, K.; Yamagami, R.; Hirata, A.; Sakaguchi, R.; Hou, Y.M.; Watanabe, K.; Nureki, O.; Kuwajima, K.; Hori, H. The catalytic domain of topological knot tRNA methyltransferase (TrmH) discriminates between substrate tRNA and nonsubstrate tRNA via an induced-fit process (2013), J. Biol. Chem., 288, 25562-25574.
Organisms: Escherichia coli, Thermus thermophilus
Protein: trmH (Q9FAC4) [Thermus thermophilus]
Substrates and products: S-adenosyl-L-methionine + guanosine18 in yeast tRNAPhe -> S-adenosyl-L-homocysteine + 2'-O-methylguanosine18 in yeast tRNAPhe [Escherichia coli, Thermus thermophilus]
KM: 0.00011 mM for guanosine18 in yeast tRNAPhe (mutant E182A, pH not specified in the publication, temperature not specified in the publication) [Thermus thermophilus]; 0.00012 mM for guanosine18 in yeast tRNAPhe (mutant D180A, pH not specified in the publication, temperature not specified in the publication) [Thermus thermophilus]; 0.00012 mM for guanosine18 in yeast tRNAPhe (mutant Q185A, pH not specified in the publication, temperature not specified in the publication) [Thermus thermophilus]; 0.00014 mM for guanosine18 in yeast tRNAPhe (mutant V187A, pH not specified in the publication, temperature not specified in the publication) [Thermus thermophilus]; 0.00015 mM for guanosine18 in yeast tRNAPhe (wild-type, pH not specified in the publication, temperature not specified in the publication) [Thermus thermophilus]; 0.00016 mM for guanosine18 in yeast tRNAPhe (mutant K186A, pH not specified in the publication, temperature not specified in the publication) [Thermus thermophilus]; 0.00026 mM for guanosine18 in yeast tRNAPhe (mutant Y184A, pH not specified in the publication, temperature not specified in the publication) [Thermus thermophilus]; 0.0013 mM for guanosine18 in yeast tRNAPhe (mutant D190A, pH not specified in the publication, temperature not specified in the publication) [Thermus thermophilus]
Variants: D180A (42% of wild-type activity) [Thermus thermophilus]; D190A (5% of wild-type activity) [Thermus thermophilus]; E182A (29% of wild-type activity) [Thermus thermophilus]; K186A (7% of wild-type activity) [Thermus thermophilus]; L179Stop (complete loss of activity) [Thermus thermophilus]; chimeric proteins of Escherichia coli and Thermus thermophilus enzymes demonstrate that the catalytic domain discriminates substrate tRNAs from nonsubstrate tRNAs. The N- and C-terminal regions do not function in the substrate tRNA discrimination process. The C-terminal region works in the initial binding process, in which nonsubstrate tRNA is not excluded, and structural movement of the motif 2 region of the catalytic domain in an induced-fit process is involved in substrate tRNA discrimination [Escherichia coli, Thermus thermophilus]; Q185A (16% of wild-type activity) [Thermus thermophilus]; V187A (11% of wild-type activity) [Thermus thermophilus]; Y184A (10% of wild-type activity) [Thermus thermophilus]
Cloning: expression inb Escherichia coli [Escherichia coli, Thermus thermophilus]
Names used: tRNA (Gm18) methyltransferase [Escherichia coli, Thermus thermophilus]

Gehrig, S.; Eberle, M.E.; Botschen, F.; Rimbach, K.; Eberle, F.; Eigenbrod, T.; Kaiser, S.; Holmes, W.M.; Erdmann, V.A.; Sprinzl, M.; Bec, G.; Keith, G.; Dalpke, A.H.; Helm, M. Identification of modifications in microbial, native tRNA that suppress immunostimulatory activity (2012), J. Exp. Med., 209, 225-233.
Organisms: Escherichia coli
Application: medicine (an RNA preparation of an Escherichia coli trmH mutant that lacks Gm18 2'-O-methyltransferase activity is significantly more immunostimulatory in human peripheral blood mononuclear cells than the wild-type sample. The single methyl group on the 2'-oxygen of Gm18 is a natural modification in native tRNA that, beyond its primary structural role, has acquired a secondary function as an antagonist of toll-like receptor TLR7)

Joeckel, S.; Nees, G.; Sommer, R.; Zhao, Y.; Cherkasov, D.; Hori, H.; Ehm, G.; Schnare, M.; Nain, M.; Kaufmann, A.; Bauer, S. The 2-O-methylation status of a single guanosine controls transfer RNA-mediated Toll-like receptor 7 activation or inhibition (2012), J. Exp. Med., 209, 235-241.
Organisms: Escherichia coli, Thermus thermophilus
Application: medicine (bacterial tRNA induces type I interferon and inflammatory cytokines in mouse dendritic cells and human peripheral blood mononuclear cells. tRNA from an Escherichia coli knockout strain for tRNA (Gm18)-2'-O-methyltransferase regained immunostimulatory potential. In vitro methylation of this immunostimulatory Gm18-negative tRNA with recombinant trmH from Thermus thermophilus abolishes its interferon-alpha-inducing potential. Gm18-modified tRNA acts as toll-like receptor TLR7 antagonist and blocks IFN-alpha induction of influenza A virus-infected peripheral blood mononuclear cells) [Escherichia coli]; medicine (in vitro methylation of immunostimulatory Gm18-negative tRNA with recombinant trmH from Thermus thermophilus abolishes its interferon-alpha-inducing potential) [Thermus thermophilus]

Hori, H.; Terui, Y.; Nakamoto, C.; Iwashita, C.; Ochi, A.; Watanabe, K.; Oshima, T. Effects of polyamines from Thermus thermophilus, an extreme-thermophilic eubacterium, on tRNA methylation by tRNA (Gm18) methyltransferase (TrmH) (2016), J. Biochem., 159, 509-517 .
Organisms: Thermus thermophilus, Thermus thermophilus DSM 579
Protein: trmH (Q5SM16) [Thermus thermophilus, Thermus thermophilus DSM 579]
Substrates and products: S-adenosyl-L-methionine + guanosine18 in tRNAPhe -> S-adenosyl-L-homocysteine + 2'-O-methylguanosine18 in tRNAPhe (substrate yeast tRNAPhe) [Thermus thermophilus, Thermus thermophilus DSM 579]
Activators (+): caldohexamine (1 mM caldohexamine increases TrmH activity at 60-80°C. No positive effect on the TrmH activity at 55°C) [Thermus thermophilus]; Polyamine (higher concentrations of linear polyamines inhibit TrmH activity at 55°C, while optimum concentration increases TrmH activity at 45-75°C) [Thermus thermophilus]; tetrakis(3-aminopropyl)ammonium (0.25 mM, increases TrmH activity at 40-85°C) [Thermus thermophilus]
Inhibitors (-): Polyamine (higher concentrations of linear polyamines inhibit TrmH activity at 55°C, while optimum concentration increases TrmH activity at 45-75°C) [Thermus thermophilus]
Names used: TrmH [Thermus thermophilus]

Freund, I.; Buhl, D.K.; Boutin, S.; Kotter, A.; Pichot, F.; Marchand, V.; Vierbuchen, T.; Heine, H.; Motorin, Y.; Helm, M.; Dalpke, A.H.; Eigenbrod, T. 2-O-methylation within prokaryotic and eukaryotic tRNA inhibits innate immune activation by endosomal Toll-like receptors but does not affect recognition of whole organisms (2019), RNA, 25, 869-880 .
Organisms: Escherichia coli, Escherichia coli BW25113, Saccharomyces cerevisiae, Homo sapiens
Protein: TARBP1 (Q13395) [Homo sapiens]
Function: physiological function (mutation of TARBP1 results in loss of Gm18 within tRNA. Lack of Gm18 across results in increased immunostimulation of peripheral blood mononuclear cells when activated by tRNA preparations.Lack of Gm18 in yeasts and human cells does not affect immunostimulation by whole RNA preparations) [Homo sapiens]; physiological function (mutation of TrmH results in loss of Gm18 within tRNA. Lack of 2'-O-methyltransferase TrmH enhances immune stimulatory properties by whole cellular RNA. When using live Escherichia coli bacteria, lack of TrmH does not affect overall immune stimulation although a defined TLR8/RNA-dependent gene expression signature is found upon Escherichia coli infection) [Escherichia coli]; physiological function (mutation of TrmH results in loss of Gm18 within tRNA. Lack of Gm18 across results in increased immunostimulation of peripheral blood mononuclear cells when activated by tRNA preparations. Lack of Gm18 in yeasts and human cells does not affect immunostimulation by whole RNA preparations) [Saccharomyces cerevisiae]
Names used: TARBP1 [Homo sapiens]; TrmH [Escherichia coli, Saccharomyces cerevisiae]